EI (cpd16204) in ModelSEED biochemistry

Formed in:
- HPr + phosphate-EI <=> HPr-His15-phosphate + EI (rxn11164)
Consumed in:
- Phosphoenolpyruvate + EI <=> Pyruvate + phosphate-EI (rxn11166)